Rn5s (MGI:MGI:97949)
GO-CAM causal activity model. Organism: Mus musculus.

Other statements:
- Rn5s (located in cytosol) [PMID 18809582]
- Rn5s (located in nucleus) [PMID 18809582]